HADHA (hydroxyacyl-CoA dehydrogenase/3-ketoacyl-CoA thiolase/enoyl-CoA hydratase (trifunctional protein), alpha subunit)
Signalling relations curated in SPIKE. Organism: Homo sapiens.

- Interacts with: EPB41 (Y2H) [PMID 17145710]; GABARAPL2 [PMID 20562859]; PRKAB1 (Y2H) [PMID 17145710]; GABARAP [PMID 20562859]; RIPK3 (Y2H) [PMID 14743216, 17145710]; GABARAPL1 [PMID 20562859]; MAP1LC3A [PMID 20562859]; MAP3K1 (Y2H) [PMID 14743216, 17145710]; TNFRSF1A (Y2H) [PMID 14743216, 17145710]; MAP1LC3B [PMID 20562859]; TRAF6 (Y2H) [PMID 14743216, 17145710]; BCAR3 (Y2H) [PMID 17145710]; IKBKE (Y2H) [PMID 17145710]; HGS (IP) [PMID 16713569]; HLA-B (Y2H) [PMID 17145710]; NFKB2 (Y2H) [PMID 14743216, 17145710]